RABGGTA: pathway-derived functional interactions
Reactome functional interaction network. Organism: Homo sapiens.

- RABGGTA is functionally linked, without direction, to [same complex, shared input] CHM, CHML, RAB11A, RAB11B, RAB13, RAB1A, RAB1B, RAB2A, RAB38, RAB3A, RAB5A, RAB8A.
- RABGGTA is inhibited by (-) [inhibition, same complex, shared input] RABGGTB.
- RABGGTA is inhibited by (-) [inhibition, shared input] PTP4A2.